L-selenocysteine biosynthesis I (bacteria)

Organisms with evidence: Escherichia coli K-12 substr. MG1655
Source: MetaCyc

Identifier: PWY0-901
Pathway class: L-selenocysteine Biosynthesis
Expected taxonomic range: Bacteria
Key reactions: selenocysteine synthase
References: PMID 1702199, 8483932, 1474891, 1396569, 8811175, 2941757

Summary:
Selenocysteine has been called the 21st amino acid. It is an essential constituent of 3 proteins in E. coli : formic dehydrogenases, FDHO, FDHN, and FDHH; each of them contains one selenocysteine residue. The biosynthesis of selenocysteine is unique among amino acid biosyntheses because its defining step occurs while attached to a tRNA molecule. The tRNA molecule, tRNA,sec, serves only to insert selenocysteine into these proteins. tRNAsec has an anticodon that recognizes the stop codon UGA; it also has properties that allow it to be charged with serine by serS-encoded seryl-tRNA synthetase. But it cannot insert serine at an UGA codon. Only after it has been converted to selenocysteyl-tRNAsec by the action of selenocysteine synthetase can it recognize certain UGAs as sense codons and insert selenocysteine there. Recognition of UGA as a sense codon and insertion of selenocysteine depends on adjacent sequences in mRNA termed SECIS (selenocysteine insertion sequence) and a special elongation factor termed SELB, the product of selB, which acts in place of EF-Tu in this special case..

Selenophosphate donates selenium to seryl-tRNAsec thereby converting it to selenocysteyl-tRNAsec. The physiological source of its selenium, shown here as selenide, is not known for certain. Selenide is synthesized, via selinite, from selenate by the same enzymes that reduce sulfate,via sulfite, to sulfide.

[PMID 1474891], [PMID 2941757], [PMID 1396569], [PMID 8483932], [PMID 1702199] review: Boeck, A and M. Thanbichler, Selenocysteine. EcoSal, http://www.EcoSal.org.

Reactions in order:
1. H2O + selenide + ATP => selenophosphate + phosphate + AMP (EC 2.7.9.3; 2.7.9.3-RXN)
   enzyme: selenophosphate synthetase, gene not recorded
   enzyme: selenophosphate synthetase [Mus musculus], encoded by Sephs2 (P97364); cofactors: Se0
   enzyme: selenide, water dikinase [Escherichia coli], encoded by selD (b1764); cofactors: K+, Mg2+; inhibited by Zn2+, AMP (competitive); located in cytosol
2. a tRNAsec + L-serine + ATP => an L-seryl-[tRNAsec] + diphosphate + AMP (EC 6.1.1.11; RXN0-2161)
   enzyme: L-serine:tRNASec ligase (AMP-forming) [Escherichia coli], encoded by serS (b0893); located in cytosol
   enzyme: seryl-tRNAsec synthetase [Methanococcus maripaludis], encoded by serS (MMP0879)
3. selenophosphate + an L-seryl-[tRNAsec] => phosphate + an L-selenocysteinyl-[tRNAsec] (EC 2.9.1.1; 2.9.1.1-RXN)
   enzyme: selenocysteine synthase [Escherichia coli], encoded by selA (b3591); cofactors: pyridoxal 5'-phosphate; inhibited by cyanide, borohydride; located in cytosol
   follows step 1

Genes (4): Sephs2, selD, serS, selA
